Pathway figure: Celastrol ameliorates osteoarthritis via regulating TLR2/NFKB signaling pathway
Paper: Celastrol ameliorates osteoarthritis via regulating TLR2/NF-κB signaling pathway. Guangxia Yang, et al. Front Pharmacol. 2022;13:963506. PMC9399520, F7
Possible Homo sapiens genes, matched automatically to the figure's text: TLR2, TIRAP, MYD88, MT-CO2, MMP13

Caption: A schematic diagram of the proposed mechanism of celastrol on TLR2/NF-κB signals in rat chondrocytes. Celastrol treatment negatively regulated TLR2 activation and NF-κB phosphorylation in IL-1β-induced chondrocytes, thereby inhibiting inflammation and matrix degradation.
